Ortholog: dermatopontin
KEGG ortholog K25512
Symbol: DPT

Functional classification
* KEGG Orthology (KO) > Not Included in Pathway or Brite > Unclassified: signaling and cellular processes > Structural proteins

Genes in model organisms
* Homo sapiens (human): DPT
* Mus musculus (house mouse): Dpt
* Rattus norvegicus (rat): Dpt
* Danio rerio (zebrafish): dpt

References
* Superti-Furga A et al. Complementary DNA sequence and chromosomal mapping of a human proteoglycan-binding cell-adhesion protein (dermatopontin). Genomics 17:463-7 (1993) PMID:8104875
